LF 16-0687
Homo sapiens, Comparative Toxicogenomics Database, MeSH C403051

Interactions in context:
- LF 16-0687 inhibits the reaction [FR 190997 binds to and results in increased activity of BDKRB2 protein] (PMID 15140628)
- LF 16-0687 inhibits the reaction [KNG1 protein alternative form binds to and results in increased activity of BDKRB2 protein] (PMID 15140628)
